CEBPB (CCAAT/enhancer binding protein (C/EBP), beta)
Signalling relations curated in SPIKE. Organism: Homo sapiens.

Member of: FOXO1-CEBPB (complex); CHOP-CEBPB (complex)
Upstream: MIR155 inhibits (-) CEBPB. Luciferase activity assay [He 2009, PMID 19887047]
Upstream: MYC activates (+) CEBPB by transcription regulation. MYC putative target genes [Zeller 2006, PMID 17093053]
Upstream: MAPK3 activates (+) CEBPB by phosphorylation [Fan 2009, PMID 19443782]
Upstream: MAPK1 activates (+) CEBPB by phosphorylation [Fan 2009, PMID 19443782]
Upstream: AP-1_I activates (+) CEBPB by transcription regulation [Lin 2002, PMID 12215258]
Downstream: CEBPB activates (+) RUNX2 by physical interaction [Hata 2005, PMID 15713650]
Downstream: CEBPB activates (+) the regulation of CDKN2A by SMAD3-FOXOs by dephosphorylation, acting on FOXO1 [van der Vos 2008, PMID 18391971]
Downstream: CEBPB activates (+) the regulation of MYC by E2F4-SMAD3 by transcription regulation, acting on E2F4 [Gomis 2006, PMID 16959612]
Downstream: CEBPB activates (+) ORM1 by transcription regulation [Chiu 2002, PMID 12167624]
Downstream: CEBPB activates (+) HSP90AA1 by transcription regulation [Lanneau 2008, PMID 18266962]
Downstream: CEBPB activates (+) the regulation of HSP90AB1 by STAT3 by transcription regulation, acting on STAT3 [Lanneau 2008, PMID 18266962]
Downstream: CEBPB activates (+) LBP by transcription regulation. human hepatoma cell line [Kirschning 1997, PMID 9442384]
Interacts with: HNRNPK (IP) [PMID 9553145, 16713569]; HMGA1 (IP) [PMID 12665574]; RARB [PMID 9817600]; HOMER3 [PMID 14645007]; STAT3 [PMID 11134330]; FOXO1 [PMID 11893744]; SPI1 [PMID 19632992]; NFKB1 [PMID 11160296]; TP53 (Y2H) [PMID 17145710]; SNORD12C [PMID 12692227]; SMAD4 (Y2H) [PMID 12202226, 16959612, 17145710]; SMAD3 [PMID 12202226]